Protein: SEPTIN12 (septin 12)
Species: Homo sapiens
Database: PhosphoSitePlus regulatory sites
Protein type: Cell cycle regulation; Cytoskeletal; Hydrolase
UniProt: Q8IYM1

Modified sites with a known effect (1):
- S198 phosphorylation: PVIARADsLTMEERE | domain Septin | function: molecular association, regulation; protein conformation | protein binding: SEPT7 (disrupted) | note: loss of the sperm annulus/septin ring and poor male fertility | PMID 28346465
